Flupyradifurone: biotransformation pathway (enviPath, EAWAG-SOIL)

The route of Flupyradifurone (BYI 02960) degradation in soil was studied using different radiolabel positions, [pyrindinyl-methyl-14C = PYM], [pyridine-2,6-14C = PYR], [furanone-4-14C = FUR] and [ethyl- 1-14C = ETH] BYI 02960. The data gathered in the aerobic soil metabolism studies demonstrated that BYI 02960 is degraded in soil. When using the PYM label in four different European aerobic soils no major metabolites were detected. All formed metabolites were regarded as transient, which was confirmed by the high mineralization rate to 14CO2, i.e. up to 58.6% of AR from [PYM-14C] BYI 02960. The portions of not extractable residues (NER) were comparatively low throughout the study (max 16.8% of AR) in case of [PYM-14C] BYI 02960. As minor transformation products BYI 02960-chloro (max. 1.8%) and BYI 02960-des-difluoroethyl (max. 0.4%) were identified (for structures see Figure B.8.1.3-01). In studies with the FUR label (four European and two US soils) similar results were obtained with regard to the formation of NER (maximum 34.1% of AR) and extensive mineralization to 14CO2 (up to 38.9% of AR). With the exception of 14CO2 no major metabolites were formed in any of the soils. Degradation, amount of NER as well as of 14CO2 formed in sterilised soil was significantly less than in non-sterile soils, indicating a biological component to the degradation/mineralization and formation of non-extractable residues from BYI 02960. Additionally, soil fractionation showed that even with extraction using strong base, BYI 02960 related residues remain bound to the solid (humin) fraction indicating very strong and irreversible binding to soil. When using [ETH-14C] BYI 02960 in three aerobic soils one major metabolite, identified as difluoroacetic acid (max. 33.9% of AR), and one very minor metabolite was detected and quantified. Again, significant amounts of 14CO2 (up to 42.3% AR) were measured, indicating that mineralization of the test item and/or its metabolites occurred. The maximum amount of NER was relatively low at 17.9% of AR. The biotransformation of [PYR-14C] BYI 02960 was studied in one aerobic EU and two US soils. The mineralization to 14CO2 was significant (max. 57.4, 20.2 and 36.1% of AR) with the formation of minor metabolites in two soils. However, in one US soil, one major metabolite, which was identified as 6-chloronicotinic acid, was formed at maximum of 17.1%. NER formation was in the range of max. 11.3 to 25.5% of AR in the three soils. Considering the results from laboratory soil metabolism studies the major routes of degradation of BYI 02960, under aerobic conditions, are: cleavage of the difluoroethyl group producing difluoroacetic acid (DFA), cleavage of the molecule at the pyridinylmethylene bridge with subsequent oxidation to 6- CNA, mineralization to CO2 and formation of non-extractable residues. Degradation under anaerobic conditions and due to photolysis on the soil are not relevant routes for BYI 02960.